# Terpendole J + 2 Dimethylallyl diphosphate <=> 20,21-Diprenylterpendole J + 2 Diphosphate
KEGG reaction R10384

[Equation]
Terpendole J + 2 Dimethylallyl diphosphate <=> 20,21-Diprenylterpendole J + 2 Diphosphate

[Compounds]
* Diphosphate (C00013, H4P2O7)
* Dimethylallyl diphosphate (C00235, C5H12O7P2)
* Terpendole J (C20545, C32H43NO5)
* 20,21-Diprenylterpendole J (C20594, C42H59NO5)

[Substrate-product pairs]
* Terpendole J / 20,21-Diprenylterpendole J (RC03153)

[Pathways]
* Indole diterpene alkaloid biosynthesis (map00403)
* Biosynthesis of secondary metabolites (map01110)

[Orthologs]
* dimethylallyldiphosphate transferase (LTME, K18394)
